CTP biosynthesis via de novo pathway in Prochlorococcus marinus (strain NATL2A)

Class: Pyrimidine metabolism

Sub-pathway: UDP from UMP (UMPK route)
Step 1 of 1: Uridylate kinase, gene pyrH (PMN2A_1854), UniProt Q46GQ4, EC 2.7.4.22
  UMP + ATP = UDP + ADP [RHEA:24400]
  Regulation: Inhibited by UTP.
  Location: Cytoplasm
  Function: Catalyzes the reversible phosphorylation of UMP to UDP.
  Evidence for the pathway: by sequence model

Sub-pathway: CTP from UDP
Step 2 of 2: CTP synthase, gene pyrG (PMN2A_1291), UniProt Q46I97, EC 6.3.4.2
  UTP + L-glutamine + ATP + H2O = CTP + L-glutamate + ADP + phosphate + 2 H(+) [RHEA:26426]
  L-glutamine + H2O = L-glutamate + NH4(+) [RHEA:15889]
  UTP + NH4(+) + ATP = CTP + ADP + phosphate + 2 H(+) [RHEA:16597]
  Regulation: Allosterically activated by GTP, when glutamine is the substrate; GTP has no effect on the reaction when ammonia is the substrate. The allosteric effector GTP functions by stabilizing the protein conformation that binds the tetrahedral intermediate(s) formed during glutamine hydrolysis. Inhibited by the product CTP, via allosteric rather than competitive inhibition.
  Evidence for the pathway: by sequence model
